Kinetic measurements of one enzymatic reaction
Erwinia carotovora: carboxymethylproline synthase (EC 2.3.1.226), carB (Q9XB60). Source: Carboxymethylproline synthase from Pectobacterium carotorova: a multifaceted member of the crotonase superfamily (PMID 15595850).
  - forward direction; rate law Michaelis-Menten; recombinant; pH 8, 22 °C; Km(2-Methylmalonyl-CoA) 0.0006 ± 0.0003 M, kcat 0.07 ± 0.01 s^-1, kcat/Km(2-Methylmalonyl-CoA) 100 M^-1 s^-1, concentration(2-Methylmalonyl-CoA) 0.0002 to 0.004 M

Reaction: 2-Methylmalonyl-CoA <-> CO2 + Propanoyl-CoA (SABIO-RK)